A lipid-related gene of Drosophila melanogaster (LIPID MAPS Proteome Database).

Disruption Phenotype: Female sterile. Extends fruit fly median life-span by up to 48% in homozygotes and 36% in heterozygotes. {ECO:0000269 PubMed:11292874, ECO:0000269 PubMed:15890189}.
Function: Activates phosphatidylinositol 3-kinase when bound to the regulatory p85 subunit (By similarity). May mediate the control of various cellular processes by insulin-like peptides. When phosphorylated by the insulin receptor binds specifically to various cellular proteins containing SH2 domains. Involved in control of cell proliferation, cell size, and body and organ growth throughout development. Also has a role in a signaling pathway controlling the physiological response required to endure periods of low nutrient conditions. Insulin/insulin-like growth factor (IGF) signaling pathway has a role in regulating aging and is necessary in the ovary for vitellogenic maturation. {ECO:0000250, ECO:0000269 PubMed:10399915, ECO:0000269 PubMed:10801879, ECO:0000269 PubMed:11292874, ECO:0000269 PubMed:15890189}.
Similarity: Contains 1 IRS-type PTB domain. {ECO:0000255 PROSITE- ProRule:PRU00389}.
Similarity: Contains 1 PH domain. {ECO:0000255 PROSITE- ProRule:PRU00145}.
Subunit: Bindings to phosphatidylinositol 3-kinase and SHP2.
KEGG pathways: FoxO signaling pathway; mTOR signaling pathway
Reactome pathways: Adaptive Immune System; Constitutive PI3K/AKT Signaling in Cancer; DAP12 interactions; DAP12 signaling; Disease; Downstream signaling events of B Cell Receptor (BCR); Downstream signaling of activated FGFR; Downstream signal transduction; Fc epsilon receptor (FCERI) signaling; GAB1 signalosome; IGF1R signaling cascade; Immune System; Innate Immune System; Insulin receptor signalling cascade; IRS-mediated signalling; IRS-related events; IRS-related events triggered by IGF1R; NGF signalling via TRKA from the plasma membrane; PI3K/AKT activation; PI3K/AKT Signaling in Cancer; PI-3K cascade; PI3K Cascade; PI3K events in ERBB2 signaling; PI3K events in ERBB4 signaling; PIP3 activates AKT signaling; Role of LAT2/NTAL/LAB on calcium mobilization; Signal attenuation; Signaling by EGFR; Signaling by EGFR in Cancer; Signaling by ERBB2; Signaling by ERBB4; Signaling by FGFR; Signaling by FGFR in disease; Signaling by Insulin receptor; Signaling by PDGF; Signaling by SCF-KIT; Signaling by the B Cell Receptor (BCR); Signaling by Type 1 Insulin-like Growth Factor 1 Receptor (IGF1R); Signalling by NGF; Signal Transduction; SOS-mediated signalling
GO function: insulin-like growth factor receptor binding (ISS); insulin receptor binding (IPI); phosphatidylinositol 3-kinase binding (ISS); SH2 domain binding (ISS)
GO process: aging (IMP); cell morphogenesis (IMP); determination of adult lifespan (IMP); germ-line stem-cell niche homeostasis (IMP); growth of a germarium-derived egg chamber (IMP); insulin-like growth factor receptor signaling pathway (ISS); insulin receptor signaling pathway (IPI); lipid metabolic process (IMP); male germ-line stem cell asymmetric division (IMP); metabolic process (TAS); multicellular organismal aging (IMP); multicellular organism growth (IMP); olfactory learning (IMP); positive regulation of cell growth (NAS); positive regulation of cell size (NAS); positive regulation of immune response (IMP); positive regulation of multicellular organism growth (IMP); positive regulation of organ growth (NAS); primary spermatocyte growth (IMP); regulation of cell size (NAS); regulation of multicellular organism growth (TAS); regulation of organ growth (IMP); regulation of tube length, open tracheal system (IMP); response to anoxia (IDA); response to starvation (IMP); vitellogenesis (IMP)
GO component: cytoplasm (ISS); cytosol (TAS); intracellular membrane-bounded organelle (ISS); nucleus (ISS)
Domains: Insln_rcpt_S1; Pleckstrin homology domain; Pleckstrin homology-like domain

This is chico, CG5686 gene product from transcript CG5686-RB (Drosophila melanogaster).